# PPARgamma in cancer
Organism: Homo sapiens
SIGNOR pathway: SIGNOR-PGC

Causal relations, from stimulus to outcome:
- Fatty acid (stimulus) [extracellular] up-regulates PPARG [nuclear factor].
  Evidence (PMID 29369787; Homo sapiens): Omega 3 fatty acids and fibrates are considered as natural and pharmacological ligands of PPARα, respectively, that reduce inflammation and arteriosclerosis in cardiovascular system
- all-trans-retinoic acid (small molecule) [nuclear factor] up-regulates the activity of RXR (protein family) by chemical activation.
  Evidence (PMID 17132853; Homo sapiens): The physiological effects of retinoic acids (RAs) are mediated by members of two families of nuclear receptors, the retinoic acid receptors (RARs) and the retinoid X receptors (RXRs), which are encoded by three distinct human genes, RXRalpha, RXRbeta, and RXRgamma.
- all-trans-retinoic acid (small molecule) [nuclear factor] up-regulates the activity of RAR (protein family) by chemical activation.
  Evidence (PMID 17132853; Homo sapiens): The physiological effects of retinoic acids (RAs) are mediated by members of two families of nuclear receptors, the retinoic acid receptors (RARs) and the retinoid X receptors (RXRs), which are encoded by three distinct human genes, RXRalpha, RXRbeta, and RXRgamma.
- RXR (protein family: RXRA, RXRB, RXRG) up-regulates the activity of RAR (protein family) by binding.
  Evidence (PMID 1310351; Homo sapiens): Cellular responsiveness to retinoic acid and its metabolites is conferred through two structurally and pharmacologically distinct families of receptors: the retinoic acid receptors (RAR) and the retinoid X receptors (RXR). Here we report that the transcriptional activity of RAR and RXR can be reciprocally modulated by direct interactions between the two proteins.
- RXR (protein family) up-regulates the activity of PPARG [nuclear factor] by binding.
  Evidence (PMID 11237216; Homo sapiens): Although the three ppar subtypes are closely related and bind to similar dna response elements as heterodimers with the 9-cis retinoic acid receptor rxr, each subserves a distinct physiology
- RAR (protein family: RARA, RARB, RARG) up-regulates the activity of RXR (protein family) by binding.
  Evidence (PMID 1310351; Homo sapiens): Cellular responsiveness to retinoic acid and its metabolites is conferred through two structurally and pharmacologically distinct families of receptors: the retinoic acid receptors (RAR) and the retinoid X receptors (RXR). Here we report that the transcriptional activity of RAR and RXR can be reciprocally modulated by direct interactions between the two proteins.
- PPARG (Peroxisome proliferator-activated receptor gamma) [nuclear factor] up-regulates Adipogenesis (phenotype) (indirect).
  Evidence (PMID 16150867; Mus musculus): Adipocyte differentiation is regulated largely through the actions of the peroxisome proliferator-activated receptor (PPAR) gamma nuclear receptor
- PPARG [nuclear factor] represses the expression of CTNNB1 by transcriptional regulation (indirect).
  Evidence (PMID 20303941; Homo sapiens): The results from mammalian one-hybrid experiments showed that functional ppar gamma was necessary for ligand-dependent inhibition of beta-catenin transactivation.
- CTNNB1 (Catenin beta-1) down-regulates PPARG [nuclear factor] (indirect).
  Evidence (PMID 10937998; Homo sapiens, myoblast): Wnt-10b, is a molecular switch that governs adipogenesis. Wnt signaling maintains preadipocytes in an undifferentiated state through inhibition of the adipogenic transcription factors ccaat/enhancer binding protein alpha (c/ebpalpha) and peroxisome proliferator- activated receptor gamma (ppargamma).
- CTNNB1 down-regulates the activity of PPARG [nuclear factor] by binding.
  Evidence (PMID 16847334; Mus musculus, corneal fibroblast cell line): Oncogenic beta-catenin resists proteasomal degradation by inhibiting PPARgamma activity, which requires its TCF/LEF binding domain
- CTNNB1 up-regulates Proliferation (phenotype) (indirect).
  Evidence (PMID 18697834; Homo sapiens): we showed that β-catenin, a key component of the canonical Wnt-signalling cascade, is present in quiescent satellite cells in the inactive form, but subsequently becomes activated following satellite-cell activation. This observation suggests that the proliferation initiated by the Wnt-signalling cascade does not have to rely on transcription of β-catenin, but rather on activation of this protein, which is already present within the quiescent satellite cells.
  Evidence (PMID 23645839; Homo sapiens): For example, prostaglandin E2 (PGE2), 1 of the major metabolites downstream of both COX-1 and COX-2, has been shown to activate β-catenin–dependent signaling in hematopoietic stem cells (HSCs) and promote HSC expansion

Genes: CTNNB1, PPARG, RARA, RARB, RARG, RXRA, RXRB, RXRG